SLD5 (SGD:S000002897)
GO-CAM causal activity model. Organism: Saccharomyces cerevisiae S288C.

Annotated activities:
- SLD5 acts in double-strand break repair via break-induced replication [mutant phenotype: PMID 20516198]
- SLD5 acts in DNA-templated DNA replication [mutant phenotype: PMID 12730134]
- SLD5 has no recorded molecular function [no data found: GO_REF:0000015]
Other statements:
- SLD5 (part of CMG complex) [direct assay: PMID 26524492]
- SLD5 (part of DNA replication preinitiation complex) [genetic interaction: PMID 12730134]
- SLD5 (part of GINS complex) [physical interaction: PMID 12730134]